PTSI-MONOMER (cpd29534) in ModelSEED biochemistry

Formed in:
- PTSH-MONOMER + PTSI-PHOSPHORYLATED <=> PTSH-PHOSPHORYLATED + PTSI-MONOMER (rxn28785)
Consumed in:
- Phosphoenolpyruvate + PTSI-MONOMER <=> Pyruvate + PTSI-PHOSPHORYLATED (rxn28784)